Candidate Homo sapiens genes, from OCR of the figure and alias matching: SMAD2, APC, SMAD4, ACF, BAD, CASP3, CASP9, MSH2, BAX

Caption: . Colorectal cancer pathway with interaction between significant up-regulated miRNAs, let-7f-5p, miR-455-3p, miR-98, miR-155-5p, and down-regulated miRNAs, miR-1, miR-127-5p, miR-142-5p, miR-202-5p after radiation and SN38 treatments and their target genes.
Paper: Radiation and SN38 treatments modulate the expression of microRNAs, cytokines and chemokines in colon cancer cells in a p53-directed manner. Surajit Pathak, et al. Oncotarget. 2015 Dec 29;6(42):44758-44780. PMC4792590, F4
Pathway figure: Radiation and SN38 treatments modulate the expression of microRNAs, cytokines and chemokines in colon cancer cells in a p53-directed manner
